Pathway: D-alanine degradation
Organism: Escherichia coli O6:K15:H31 (strain 536 / UPEC)

Class: Amino-acid degradation

Sub-pathway: NH(3) and pyruvate from D-alanine
Step 1 of 1: D-amino acid dehydrogenase, gene dadA (ECP_1232), UniProt Q0TII6, EC 1.4.99.-
  a D-alpha-amino acid + A + H2O = a 2-oxocarboxylate + AH2 + NH4(+) [RHEA:18125]
  Cofactors: FAD
